SNORD116-2 (Homo sapiens): relations recorded in Comparative Toxicogenomics Database

SNORD116-2 is affected by aflatoxin B1 [PMID 27153756]; benzo[a]pyrene [PMID 27901495]; bisphenol A [PMID 29275510]; chromium(6+) [PMID 30690063]; sulforaphane [PMID 26833863].